Onecut1 (MGI:MGI:1196423)
GO-CAM causal activity model. Organism: Mus musculus.

Annotated activities:
- Onecut1 has DNA binding [direct assay: PMID 16912278]
- Onecut1 has DNA-binding transcription factor activity [direct assay: PMID 10825208]
- Onecut1 has RNA polymerase II cis-regulatory region sequence-specific DNA binding; input Gck [direct assay: PMID 11944891]
- Onecut1 has RNA polymerase II cis-regulatory region sequence-specific DNA binding; input Ttr [direct assay: PMID 11944891]
- Onecut1 has RNA polymerase II cis-regulatory region sequence-specific DNA binding; input Hnf4a [direct assay: PMID 11944891]
- Onecut1 has RNA polymerase II cis-regulatory region sequence-specific DNA binding; input Mitf [direct assay: PMID 11944891]
- Onecut1 has RNA polymerase II cis-regulatory region sequence-specific DNA binding; input Foxa2 [direct assay: PMID 11944891]
- Onecut1 has RNA polymerase II cis-regulatory region sequence-specific DNA binding; input Pdx1 [direct assay: PMID 11944891]
- Onecut1 has chromatin binding; input Pck1 [direct assay: PMID 22780989]
- Onecut1 acts causally upstream of or within cilium assembly (occurs in ciliated epithelial cell; occurs in dorsal pancreatic duct of pancreas body) [mutant phenotype: PMID 16472605]
- Onecut1 acts causally upstream of or within pancreas development (results in development of head of pancreas) [genetic interaction: PMID 17400205]
- Onecut1 acts causally upstream of or within epithelial cell development (occurs in dorsal pancreatic duct of pancreas body; results in development of ciliated epithelial cell) [mutant phenotype: PMID 16472605]
- Onecut1 acts causally upstream of or within endocrine pancreas development (results in development of pancreas) [genetic interaction: PMID 17400205]
- Onecut1 acts causally upstream of or within regulation of transcription by RNA polymerase II (input Spint1) [mutant phenotype: PMID 12874218]
- Onecut1 acts causally upstream of or within negative regulation of transforming growth factor beta receptor signaling pathway [genetic interaction: PMID 16103213]
- Onecut1 acts causally upstream of or within cell differentiation (occurs in endocrine pancreas; results in acquisition of features of pancreatic D cell) [mutant phenotype: PMID 10825208]
- Onecut1 acts causally upstream of or within cell differentiation (occurs in pancreas; results in acquisition of features of type B pancreatic cell) [mutant phenotype: PMID 10825208]
- Onecut1 acts causally upstream of or within positive regulation of cell migration [genetic interaction: PMID 17936262]
- Onecut1 acts causally upstream of or within epithelial cell development (occurs in dorsal pancreatic duct of pancreas tail; results in development of ciliated epithelial cell) [mutant phenotype: PMID 16472605]
- Onecut1 acts causally upstream of or within cell differentiation (occurs in endocrine pancreas; results in acquisition of features of pancreatic A cell) [mutant phenotype: PMID 10825208]
- Onecut1 acts causally upstream of or within cilium assembly (occurs in ciliated epithelial cell; occurs in ventral pancreatic duct) [mutant phenotype: PMID 16472605]
- Onecut1 acts causally upstream of or within endoderm development (results in development of pancreas) [mutant phenotype: PMID 10825208]
- Onecut1 acts causally upstream of or within liver development (results in development of liver) [genetic interaction: PMID 17936262]
- Onecut1 acts causally upstream of or within spleen development (results in development of spleen) [mutant phenotype: PMID 12874218]
- Onecut1 acts causally upstream of or within cell fate commitment (occurs in hepatic duct) [genetic interaction: PMID 16103213]
- Onecut1 acts causally upstream of or within regulation of transcription by RNA polymerase II (input F12) [mutant phenotype: PMID 12874218]
- Onecut1 acts causally upstream of or within cell differentiation (occurs in endocrine pancreas; results in acquisition of features of type B pancreatic cell) [mutant phenotype: PMID 10825208]
- Onecut1 acts causally upstream of or within liver development (results in development of septum transversum hepatic component) [genetic interaction: PMID 17936262]
- Onecut1 acts causally upstream of or within regulation of cell-matrix adhesion [genetic interaction: PMID 17936262]
- Onecut1 acts causally upstream of or within cell differentiation (occurs in pancreas; results in acquisition of features of pancreatic A cell) [mutant phenotype: PMID 10825208]
- Onecut1 acts causally upstream of or within epithelial cell development (occurs in ventral pancreatic duct; results in development of ciliated epithelial cell) [mutant phenotype: PMID 16472605]
- Onecut1 acts causally upstream of or within anatomical structure morphogenesis [mutant phenotype: PMID 16103213]
- Onecut1 acts causally upstream of or within cell differentiation (occurs in endocrine pancreas; results in acquisition of features of PP cell) [mutant phenotype: PMID 10825208]
- Onecut1 acts causally upstream of or within pancreas development (results in development of body of pancreas) [genetic interaction: PMID 17400205]
- Onecut1 acts causally upstream of or within B cell differentiation (occurs in liver) [mutant phenotype: PMID 12874218]
- Onecut1 acts causally upstream of or within cilium assembly (occurs in ciliated epithelial cell; occurs in dorsal pancreatic duct of pancreas tail) [mutant phenotype: PMID 16472605]
- Onecut1 acts causally upstream of or within Notch signaling pathway [direct assay: PMID 25446530]
- Onecut1 acts causally upstream of or within glucose metabolic process [mutant phenotype: PMID 10825208]
- Onecut1 acts causally upstream of or within positive regulation of transcription by RNA polymerase II (input Itgb3) [direct assay: PMID 17261592]
- Onecut1 acts causally upstream of or within pancreas development (results in development of pancreas primordium) [mutant phenotype: PMID 17400205]
Other statements:
- Onecut1 (located in nucleus (part of dorsal pancreatic duct of pancreas body; part of duct epithelial cell)) [direct assay: PMID 16472605]
- Onecut1 (located in nucleus (part of dorsal pancreatic duct of pancreas body; part of epithelial cell)) [direct assay: PMID 15548585]
- Onecut1 (located in nucleus (part of dorsal pancreatic duct of pancreas tail; part of epithelial cell)) [direct assay: PMID 15548585]
- Onecut1 (located in nucleus (part of duct epithelial cell; part of dorsal pancreatic duct of pancreas tail)) [direct assay: PMID 16472605]
- Onecut1 (located in nucleus (part of epithelial cell; part of ventral pancreatic duct)) [direct assay: PMID 15548585]
- Onecut1 (located in nucleus (part of pancreas; part of acinar cell)) [direct assay: PMID 15548585]
- Onecut1 (located in nucleus (part of pancreas; part of duct epithelial cell)) [direct assay: PMID 16472605]
- Onecut1 (located in nucleus (part of pancreas; part of epithelial cell of pancreas)) [direct assay: PMID 16472605]
- Onecut1 (located in nucleus (part of ventral pancreatic duct; part of duct epithelial cell)) [direct assay: PMID 16472605]